# C1y-C1y:*-*:C1a+C1x+C5x-C1a+C1x+C5x
KEGG reaction class RC01502 (atom-type changes at the reaction centre, the different atoms and the matched atoms)

Substrate-product pairs:
(1R,4R)-Dihydrocarvone / (1S,4R)-Iso-dihydrocarvone
(1R,4S)-Iso-dihydrocarvone / (1S,4S)-Dihydrocarvone

Reactions:
(1R,4R)-Dihydrocarvone <=> (1S,4R)-Iso-dihydrocarvone (R06380)
(1R,4S)-Iso-dihydrocarvone <=> (1S,4S)-Dihydrocarvone (R06381)

Pathways:
Limonene and pinene degradation (rn00903)
